Pathway figure: Folate metabolic pathway
Paper: Folic Acid Supplementation and Pregnancy: More Than Just Neural Tube Defect Prevention. James A Greenberg, et al. Rev Obstet Gynecol. 2011 Summer;4(2):52-59. PMC3218540, F2
Candidate Homo sapiens genes, from OCR of the figure and alias matching: MTHFR, CBS, HLA-DRB1, DHFR

Caption: Folate metabolic pathway. CBS, cystathionine b synthase; DHF, dihydrofolate; DHFR, dihydrofolate reductase; MS, methionine synthase; MT, methyltransferase; MTHFR, methylenetetrahydrofolate reductase; SAH, S-adenosylhomocysteine; SAM, S-adenosylmethionine; SHMT, serine hydroxyl-methyltransferase; THF, tetrahydrofolate. Adapted with permission from Bodnar LM et al.
